Organism: Homo sapiens
EC: 1.14.14.1, 1.14.14.130
Location: Endoplasmic reticulum membrane; Single-pass type II membrane protein; Single-pass type II membrane protein; Microsome membrane
General function: Secondary metabolites biosynthesis, transport and catabolism
Domains: p450 (PF00067)

Reactions
RH+reduced flavoprotein + Oxygen = ROH+oxidized flavoprotein + Water (experimental data)

Associated metabolites
Heme; Androstenedione; Formic acid; Estrone; Estradiol; NADP; NADPH; Testosterone; Linoleic acid; Arachidonic acid; Parathion; Oxygen; Formaldehyde; Caffeine; all-trans-Retinoic acid; Paraxanthine; Valproic acid; Water; 5,6-Epoxy-8,11,14-eicosatrienoic acid; 8,9-Epoxyeicosatrienoic acid; Testosterone sulfate; Hydrogen sulfide; 19-Hydroxyandrost-4-ene-3,17-dione; 7a-Hydroxytestosterone; 19-Oxotestosterone; 6-Hydroxymelatonin; 15(S)-HPETE; 14,15-Epoxy-5,8,11-eicosatrienoic acid; 11,12-Epoxyeicosatrienoic acid; 16(R)-HETE; 11,12,15-THETA; 11H-14,15-EETA; 11,14,15-THETA; 9,10-Epoxyoctadecenoic acid; 12,13-EpOME; Codeine; Citalopram; 15H-11,12-EETA; 19-Oxoandrost-4-ene-3,17-dione; 19-Hydroxytestosterone; 19(S)-HETE

Gene Ontology
Cellular component: endoplasmic reticulum membrane; integral to membrane
Function: heme binding; cation binding; metal ion binding; binding; catalytic activity; transition metal ion binding; oxidoreductase activity; electron carrier activity; iron ion binding; monooxygenase activity; ion binding
Molecular function: heme binding; electron carrier activity; iron ion binding; aromatase activity
Process: oxidation reduction; metabolic process

References
PMID 14702039, PMID 16710414, PMID 12975309, PMID 15059886

Protein: Cytochrome P450 4Z1 (gene CYP4Z1, UniProt Q86W10, HMDBP01559, locus 1p33); also called CYPIVZ1